MNXR99211: Complex II reaction for respiratory chain

Reaction: FADH2 (MNXM1105762) + ubiquinone-10 (MNXM1364539) + 2 H(+) (MNXM1) = ubiquinol-10 (MNXM1108515) + FAD (MNXM1364149)
Mass and charge balanced.
Compounds:
- FADH2 (MNXM1105762; chebi:58307), C27H33N9O15P2, charge -2, SMILES CC1=CC2=C(C=C1C)N(C[C@H](O)[C@H](O)[C@H](O)COP(=O)([O-])OP(=O)([O-])OC[C@H]1O[C@@H](N3C=NC4=C3N=CN=C4N)[C@H](O)[C@@H]1O)C1=C(N2)C(=O)NC(=O)N1
- ubiquinone-10 (MNXM1364539; chebi:46245), C59H90O4, charge 0, SMILES COC1=C(OC)C(=O)C(C/C=C(\C)CC/C=C(\C)CC/C=C(\C)CC/C=C(\C)CC/C=C(\C)CC/C=C(\C)CC/C=C(\C)CC/C=C(\C)CC/C=C(\C)CCC=C(C)C)=C(C)C1=O
- H(+) (MNXM1; mnx:PROTON), H, charge 1, SMILES [H+]
- ubiquinol-10 (MNXM1108515; chebi:64183), C59H92O4, charge 0, SMILES COC1=C(O)C(C)=C(C/C=C(\C)CC/C=C(\C)CC/C=C(\C)CC/C=C(\C)CC/C=C(\C)CC/C=C(\C)CC/C=C(\C)CC/C=C(\C)CC/C=C(\C)CCC=C(C)C)C(O)=C1OC
- FAD (MNXM1364149; chebi:57692), C27H33N9O15P2, charge 0, SMILES CC1=CC2=C(C=C1C)N(C[C@H](O)[C@H](O)[C@H](O)COP(=O)(O)OP(=O)(O)OC[C@H]1O[C@@H](N3C=NC4=C3N=CN=C4N)[C@H](O)[C@@H]1O)C1=NC(=O)NC(=O)C1=N2

The same reaction in each source database:
- BiGG FADH2ETC (Complex II reaction for respiratory chain): Flavin adenine dinucleotide oxidized + Ubiquinol-10 = Flavin adenine dinucleotide reduced + Ubiquinone-10
- BiGG FADH2ETC_1 (Complex II reaction for respiratory chain): Flavin adenine dinucleotide oxidized [mitochondrion] + Ubiquinol-10 [mitochondrion] = Ubiquinone-10 [mitochondrion] + Flavin adenine dinucleotide reduced [mm]
- VMH FADH2ETC: Flavin adenine dinucleotide reduced + ubiquinone-10 => Flavin adenine dinucleotide oxidized + Ubiquinol-10
